Organism: Homo sapiens
Source: HGNC, mainclass

Members (5):
- ARFIP1, ARFIP2, ICA1, ICA1L, PICK1

Category: AH domain containing